DPYSL3 (Homo sapiens): relations recorded in PhosphoSitePlus

DPYSL3 has its phosphorylation controlled by CDK5 [PMID 15466863, 16611631, 18578522, 19651622, 19764811, 20071362 and 24 more]; DYRK2 [PMID 15466863, 16611631, 18578522, 19651622, 19764811, 20071362 and 24 more]; GSK3B [PMID 15466863, 15652488, 15676027, 16611631, 17607942, 18212344 and 32 more].
DPYSL3 has its state changed by CDK5 [PMID 12372285, 14685275, 15466863, 16611631, 17607942, 18578522 and 27 more].